L-Tetrahydro-folic acid + L-Serine = 5,10-Methylene-tetrahydro-folic acid + Glycine + H2O ( Folate metabolism )

Organism: Homo sapiens
Source: INOH (Pathway Commons 12) MI0035686

Steps:

Step 1. Methylation reaction
Inputs: L-Serine + L-Tetrahydro-folic acid
Outputs: 5,10-Methylene-tetrahydro-folic acid + Glycine + H2O
Reversible.
Compartment: cell
Catalyst: SHMT2 | SHMT1
Where:
  5,10-Methylene-tetrahydro-folic acid = (6R)-5,10-methylenetetrahydrofolic acid
Follows, from another pathway: 5-Formimino-tetrahydro-folic acid + L-Glutamic acid = L-Tetrahydro-folic acid + N-Formimino-L-glutamic acid ( Folate metabolism ); NAD+ + 5,10-Methylene-tetrahydro-folic acid = NADH + 5,10-Methenyl-tetrahydro-folic acid ( Folate metabolism )

Participating genes (2): SHMT1, SHMT2